Air Pollutants (part 23 of 49)
Mus musculus, Comparative Toxicogenomics Database, MeSH D000393

- [Air Pollutants results in increased abundance of Particulate Matter] which results in increased expression of KLK13 mRNA (PMID 32846909)
- [Air Pollutants results in increased abundance of Particulate Matter] which results in increased expression of KLK8 mRNA (PMID 32579111, 32846909)
- [[Air Pollutants results in increased abundance of Particulate Matter] which co-treated with Ovalbumin] results in increased expression of KLK9 mRNA (PMID 32846909)
- [Air Pollutants results in increased abundance of Particulate Matter] which results in increased expression of KLK9 mRNA (PMID 32846909)
- [Air Pollutants results in increased abundance of [Ozone co-treated with Soot]] which results in decreased expression of KLRA13-PS mRNA (PMID 34911549)
- [Air Pollutants results in increased abundance of Particulate Matter] which results in decreased expression of KLRA14-PS mRNA (PMID 29883952)
- [Air Pollutants results in increased abundance of Soot] which results in increased expression of KLRA17 mRNA (PMID 34911549)
- [Air Pollutants results in increased abundance of Ozone] which results in decreased expression of KLRA23 mRNA (PMID 27106289)
- [Air Pollutants results in increased abundance of [Ozone co-treated with Soot]] which results in decreased expression of KLRA4 mRNA (PMID 34911549)
- [Air Pollutants results in increased abundance of Particulate Matter] which results in increased expression of KLRA4 mRNA (PMID 34356074)
- [Air Pollutants results in increased abundance of [Ozone co-treated with Soot]] which results in decreased expression of KLRA8 mRNA (PMID 34911549)
- [Air Pollutants results in increased abundance of [Ozone co-treated with Soot]] which results in decreased expression of KLRB1C mRNA (PMID 34911549)
- [Air Pollutants results in increased abundance of Ozone] which results in decreased expression of KLRB1C mRNA (PMID 27106289)
- [Air Pollutants results in increased abundance of Particulate Matter] which results in decreased expression of KLRC1 mRNA (PMID 34416640)
- [Air Pollutants results in increased abundance of [Ozone co-treated with Soot]] which results in decreased expression of KLRC2 mRNA (PMID 34911549)
- [Air Pollutants results in increased abundance of Ozone] which results in decreased expression of KLRC2 mRNA (PMID 34911549)
- [Air Pollutants results in increased abundance of Particulate Matter] which results in decreased expression of KLRC2 mRNA (PMID 29883952)
- [Air Pollutants results in increased abundance of [Ozone co-treated with Soot]] which results in decreased expression of KLRD1 mRNA (PMID 34911549)
- [Air Pollutants results in increased abundance of Ozone] which results in decreased expression of KLRD1 mRNA (PMID 34911549)
- [Air Pollutants results in increased abundance of [Ozone co-treated with Soot]] which results in decreased expression of KLRI2 mRNA (PMID 34911549)
- [Air Pollutants results in increased abundance of [Ozone co-treated with Soot]] which results in decreased expression of KLRK1 mRNA (PMID 34911549)
- [Air Pollutants results in increased abundance of Ozone] which results in decreased expression of KLRK1 mRNA (PMID 34911549)
- [Air Pollutants results in increased abundance of [Ozone co-treated with Soot]] which results in decreased expression of KMO mRNA (PMID 34911549)
- [Air Pollutants results in increased abundance of Ozone] which results in decreased expression of KMT2A mRNA (PMID 34911549)
- [Air Pollutants results in increased abundance of Particulate Matter] which results in increased expression of KMT2B mRNA (PMID 32579111)
- [Air Pollutants results in increased abundance of [Ozone co-treated with Soot]] which results in decreased expression of KMT2C mRNA (PMID 34911549)
- [Air Pollutants results in increased abundance of Ozone] which results in decreased expression of KMT2C mRNA (PMID 34911549)
- [Air Pollutants results in increased abundance of [Ozone co-treated with Soot]] which results in decreased expression of KMT2D mRNA (PMID 34911549)
- [Air Pollutants results in increased abundance of Particulate Matter] which results in increased expression of KMT2D mRNA (PMID 32579111)
- [Air Pollutants results in increased abundance of Particulate Matter] which results in increased expression of KMT2E mRNA (PMID 32579111)
- [Air Pollutants results in increased abundance of [Ozone co-treated with Soot]] which results in increased expression of KNG2 mRNA (PMID 34911549)
- [Air Pollutants results in increased abundance of Ozone] which results in increased expression of KNG2 mRNA (PMID 34911549)
- [Air Pollutants results in increased abundance of [Ozone co-treated with Soot]] which results in increased expression of KNL1 mRNA (PMID 34911549)
- [Air Pollutants results in increased abundance of Ozone] which results in increased expression of KNL1 mRNA (PMID 34911549)
- [Air Pollutants results in increased abundance of Particulate Matter] which results in decreased expression of KNL1 mRNA (PMID 36008994)
- [Air Pollutants results in increased abundance of [Ozone co-treated with Soot]] which results in increased expression of KNOP1 mRNA (PMID 34911549)
- [Air Pollutants results in increased abundance of [Ozone co-treated with Soot]] which results in increased expression of KNSTRN mRNA (PMID 34911549)
- [Air Pollutants results in increased abundance of Ozone] which results in increased expression of KNSTRN mRNA (PMID 34911549)
- [Air Pollutants results in increased abundance of Particulate Matter] which results in decreased expression of KNSTRN mRNA (PMID 36008994)
- [Air Pollutants results in increased abundance of [Ozone co-treated with Soot]] which results in increased expression of KNTC1 mRNA (PMID 34911549)
- [Air Pollutants results in increased abundance of Ozone] which results in increased expression of KNTC1 mRNA (PMID 34911549)
- [Air Pollutants results in increased abundance of Particulate Matter] which results in decreased expression of KNTC1 mRNA (PMID 36008994)
- [Air Pollutants results in increased abundance of Particulate Matter] which results in increased expression of KNTC1 mRNA (PMID 34356074)
- [Air Pollutants results in increased abundance of [Ozone co-treated with Soot]] which results in increased expression of KPNA2 mRNA (PMID 34911549)
- [Air Pollutants results in increased abundance of Ozone] which results in increased expression of KPNA2 mRNA (PMID 34911549)
- [Air Pollutants results in increased abundance of [Ozone co-treated with Soot]] which results in increased expression of KPNA3 mRNA (PMID 34911549)
- [Air Pollutants results in increased abundance of Ozone] which results in increased expression of KPNA3 mRNA (PMID 34911549)
- [Air Pollutants results in increased abundance of Particulate Matter] which results in increased expression of KRBA1 mRNA (PMID 32579111)
- [Air Pollutants results in increased abundance of Particulate Matter] which results in decreased expression of KREMEN2 mRNA (PMID 29883952)
- [Air Pollutants results in increased abundance of Ozone] which results in decreased expression of KRI1 mRNA (PMID 34911549)
- [Air Pollutants results in increased abundance of Particulate Matter] which results in increased expression of KRI1 mRNA (PMID 32579111)
- [Air Pollutants results in increased abundance of Particulate Matter] which results in increased expression of KRT1 mRNA (PMID 32846909)
- [Air Pollutants results in increased abundance of Particulate Matter] which results in increased expression of KRT10 mRNA (PMID 32846909)
- [Air Pollutants results in increased abundance of [Ozone co-treated with Soot]] which results in increased expression of KRT15 mRNA (PMID 34911549)
- [[Air Pollutants results in increased abundance of Particulate Matter] which co-treated with Ovalbumin] results in increased expression of KRT16 mRNA (PMID 32846909)
- [Air Pollutants results in increased abundance of [Ozone co-treated with Soot]] which results in increased expression of KRT18 mRNA (PMID 34911549)
- [Air Pollutants results in increased abundance of Ozone] which results in increased expression of KRT18 mRNA (PMID 34911549)
- [Air Pollutants results in increased abundance of Particulate Matter] which results in decreased expression of KRT18 mRNA (PMID 29883952)
- [Air Pollutants results in increased abundance of [Ozone co-treated with Soot]] which results in increased expression of KRT19 mRNA (PMID 34911549)
- [Air Pollutants results in increased abundance of Ozone] which results in increased expression of KRT19 mRNA (PMID 34911549)
- [Air Pollutants results in increased abundance of Particulate Matter] which results in increased expression of KRT19 mRNA (PMID 34356074)
- [Air Pollutants results in increased abundance of [Ozone co-treated with Soot]] which results in decreased expression of KRT23 mRNA (PMID 34911549)
- [Air Pollutants results in increased abundance of Ozone] which results in decreased expression of KRT23 mRNA (PMID 34911549)
- [Air Pollutants results in increased abundance of [Ozone co-treated with Soot]] which results in increased expression of KRT4 mRNA (PMID 34911549)
- [Air Pollutants results in increased abundance of Ozone] which results in increased expression of KRT4 mRNA (PMID 34911549)
- [Air Pollutants results in increased abundance of Ozone] which results in decreased expression of KRT6B mRNA (PMID 27106289)
- [[Air Pollutants results in increased abundance of Particulate Matter] which co-treated with Ovalbumin] results in increased expression of KRT6B mRNA (PMID 32846909)
- [Air Pollutants results in increased abundance of [Ozone co-treated with Soot]] which results in increased expression of KRT7 mRNA (PMID 34911549)
- [Air Pollutants results in increased abundance of Ozone] which results in increased expression of KRT78 mRNA (PMID 27106289)
- [Air Pollutants results in increased abundance of [Ozone co-treated with Soot]] which results in increased expression of KRT8 mRNA (PMID 34911549)
- [Air Pollutants results in increased abundance of Ozone] which results in increased expression of KRT8 mRNA (PMID 34911549)
- [Air Pollutants results in increased abundance of Particulate Matter] which results in decreased expression of KRT8 mRNA (PMID 32579111)
- [Air Pollutants results in increased abundance of Particulate Matter] which results in increased expression of KRT80 mRNA (PMID 34356074)
- [Air Pollutants results in increased abundance of Particulate Matter] which results in decreased expression of KRT83 mRNA (PMID 29883952)
- [Air Pollutants results in increased abundance of [Ozone co-treated with Soot]] which results in increased expression of KRT87 mRNA (PMID 34911549)
- [Air Pollutants results in increased abundance of [Ozone co-treated with Soot]] which results in increased expression of KRTAP17-1 mRNA (PMID 34911549)
- [Air Pollutants results in increased abundance of Ozone] which results in increased expression of KRTAP17-1 mRNA (PMID 34911549)
- [Air Pollutants results in increased abundance of Particulate Matter] which results in increased expression of KRTAP21-1 mRNA (PMID 32846909)
- [Air Pollutants results in increased abundance of [Ozone co-treated with Soot]] which results in decreased expression of KSR1 mRNA (PMID 34911549)
- [Air Pollutants results in increased abundance of [Ozone co-treated with Soot]] which results in increased expression of KYNU mRNA (PMID 34911549)
- [Air Pollutants results in increased abundance of Ozone] which results in increased expression of KYNU mRNA (PMID 34911549)
- [Air Pollutants results in increased abundance of Particulate Matter] which results in increased expression of L1CAM mRNA (PMID 32579111)
- [Air Pollutants results in increased abundance of Ozone] which results in increased expression of L2HGDH mRNA (PMID 34911549)
- [Air Pollutants results in increased abundance of Particulate Matter] which results in decreased expression of L3HYPDH mRNA (PMID 36008994)
- [Air Pollutants results in increased abundance of Ozone] which results in increased expression of LACC1 mRNA (PMID 34911549)
- [Air Pollutants results in increased abundance of [Ozone co-treated with Soot]] which results in increased expression of LACTB mRNA (PMID 34911549)
- [Air Pollutants results in increased abundance of [Ozone co-treated with Soot]] which results in increased expression of LAD1 mRNA (PMID 34911549)
- [Air Pollutants results in increased abundance of [Ozone co-treated with Soot]] which results in increased expression of LAGE3 mRNA (PMID 34911549)
- [Air Pollutants results in increased abundance of [Ozone co-treated with Soot]] which results in increased expression of LAMA1 mRNA (PMID 34911549)
- [Air Pollutants results in increased abundance of Ozone] which results in increased expression of LAMA1 mRNA (PMID 34911549)
- [Air Pollutants results in increased abundance of Particulate Matter] which results in decreased expression of LAMA2 mRNA (PMID 32780721)
- [Air Pollutants results in increased abundance of Particulate Matter] which results in increased expression of LAMA5 mRNA (PMID 32579111)
- [Air Pollutants results in increased abundance of [Ozone co-treated with Soot]] which results in decreased expression of LAMB1 mRNA (PMID 34911549)
- [Air Pollutants results in increased abundance of [Ozone co-treated with Soot]] which results in increased expression of LAMB3 mRNA (PMID 34911549)
- [Air Pollutants results in increased abundance of Ozone] which results in increased expression of LAMB3 mRNA (PMID 34911549)
- [Air Pollutants results in increased abundance of Particulate Matter] which results in decreased expression of LAMC1 mRNA (PMID 34416640)
- [Air Pollutants results in increased abundance of [Ozone co-treated with Soot]] which results in increased expression of LAMC2 mRNA (PMID 34911549)
- [Air Pollutants results in increased abundance of Ozone] which results in increased expression of LAMC2 mRNA (PMID 34911549)
- [Air Pollutants results in increased abundance of Particulate Matter] which results in increased expression of LAMC2 mRNA (PMID 29883952, 32579111)
- [Air Pollutants results in increased abundance of [Ozone co-treated with Soot]] which results in decreased expression of LAMC3 mRNA (PMID 34911549)
- [Air Pollutants results in increased abundance of Ozone] which results in increased expression of LAMC3 mRNA (PMID 34911549)
- [Air Pollutants results in increased abundance of Particulate Matter] which results in increased expression of LAMP2 mRNA (PMID 32579111)
- [Air Pollutants results in increased abundance of [Ozone co-treated with Soot]] which results in increased expression of LAP3 mRNA (PMID 34911549)
- [Air Pollutants results in increased abundance of Ozone] which results in increased expression of LAP3 mRNA (PMID 34911549)
- [Air Pollutants results in increased abundance of Particulate Matter] which results in increased expression of LAP3 mRNA (PMID 32579111)
- [Air Pollutants results in increased abundance of Particulate Matter] which results in increased expression of LAPTM4A mRNA (PMID 32579111)
- [Air Pollutants results in increased abundance of [Ozone co-treated with Soot]] which results in decreased expression of LAPTM5 mRNA (PMID 34911549)
- [Air Pollutants results in increased abundance of Particulate Matter] which results in increased expression of LARP1 mRNA (PMID 32579111)
- [Air Pollutants results in increased abundance of [Ozone co-treated with Soot]] which results in increased expression of LARP1B mRNA (PMID 34911549)
- [Air Pollutants results in increased abundance of [Ozone co-treated with Soot]] which results in increased expression of LARP7 mRNA (PMID 34911549)
- [Air Pollutants results in increased abundance of [Ozone co-treated with Soot]] which results in decreased expression of LAT mRNA (PMID 34911549)
- [Air Pollutants results in increased abundance of [Ozone co-treated with Soot]] which results in decreased expression of LAT2 mRNA (PMID 34911549)
- [Air Pollutants results in increased abundance of Particulate Matter] which results in increased expression of LAT2 mRNA (PMID 32579111)
- [Air Pollutants results in increased abundance of [Ozone co-treated with Soot]] which results in decreased expression of LATS2 mRNA (PMID 34911549)
- [Air Pollutants results in increased abundance of [Ozone co-treated with Soot]] which results in decreased expression of LAX1 mRNA (PMID 34911549)
- [Air Pollutants results in increased abundance of Ozone] which results in decreased expression of LAX1 mRNA (PMID 34911549)
- [Air Pollutants results in increased abundance of [Ozone co-treated with Soot]] which results in decreased expression of LAYN mRNA (PMID 34911549)
- [Air Pollutants results in increased abundance of [Ozone co-treated with Soot]] which results in increased expression of LBHD1 mRNA (PMID 34911549)
- [Air Pollutants results in increased abundance of Ozone] which results in increased expression of LCA5 mRNA (PMID 34911549)
- [Air Pollutants results in increased abundance of Soot] which results in increased expression of LCA5 mRNA (PMID 34911549)
- [Air Pollutants results in increased abundance of Ozone] which results in decreased expression of LCE1A1 mRNA (PMID 27106289)
- [Air Pollutants results in increased abundance of Particulate Matter] which results in increased expression of LCE1A2 mRNA (PMID 32846909)
- [Air Pollutants results in increased abundance of Particulate Matter] which results in increased expression of LCE1B mRNA (PMID 32846909)
- [Air Pollutants results in increased abundance of Particulate Matter] which results in increased expression of LCE1C mRNA (PMID 32846909)
- [Air Pollutants results in increased abundance of Particulate Matter] which results in increased expression of LCE1D mRNA (PMID 32846909)
- [Air Pollutants results in increased abundance of Particulate Matter] which results in increased expression of LCE1E mRNA (PMID 32846909)
- [Air Pollutants results in increased abundance of Particulate Matter] which results in increased expression of LCE1F mRNA (PMID 32846909)
- [Air Pollutants results in increased abundance of Particulate Matter] which results in increased expression of LCE1G mRNA (PMID 32846909)
- [Air Pollutants results in increased abundance of Particulate Matter] which results in increased expression of LCE1H mRNA (PMID 32846909)
- [Air Pollutants results in increased abundance of Particulate Matter] which results in increased expression of LCE1I mRNA (PMID 32846909)
- [Air Pollutants results in increased abundance of Particulate Matter] which results in increased expression of LCE1K mRNA (PMID 32846909)
- [[Air Pollutants results in increased abundance of Particulate Matter] which co-treated with Ovalbumin] results in increased expression of LCE3A mRNA (PMID 32846909)
- [[Air Pollutants results in increased abundance of Particulate Matter] which co-treated with Ovalbumin] results in increased expression of LCE3B mRNA (PMID 32846909)
- [[Air Pollutants results in increased abundance of Particulate Matter] which co-treated with Ovalbumin] results in increased expression of LCE3E mRNA (PMID 32846909)
- [[Air Pollutants results in increased abundance of Particulate Matter] which co-treated with Ovalbumin] results in increased expression of LCE3F mRNA (PMID 32846909)
- [Air Pollutants results in increased abundance of [Ozone co-treated with Soot]] which results in decreased expression of LCK mRNA (PMID 34911549)
- [Air Pollutants results in increased abundance of Ozone] which results in decreased expression of LCK mRNA (PMID 34911549)
- [Air Pollutants results in increased abundance of Ozone] which results in increased expression of LCLAT1 mRNA (PMID 34911549)
- [Air Pollutants results in increased abundance of [Ozone co-treated with Soot]] which results in increased expression of LCN2 mRNA (PMID 34911549)
- [Air Pollutants results in increased abundance of Ozone] which results in increased expression of LCN2 mRNA (PMID 27106289, 34911549)
- [[Air Pollutants results in increased abundance of Particulate Matter] which co-treated with Ovalbumin] results in increased expression of LCN2 mRNA (PMID 32846909)
- [Air Pollutants results in increased abundance of Particulate Matter] which results in increased expression of LCN2 mRNA (PMID 30682754, 36008994)
- [Air Pollutants results in increased abundance of Soot] which results in increased expression of LCN2 mRNA (PMID 34911549)
- [Air Pollutants results in increased abundance of Particulate Matter] which results in decreased expression of LCN3 mRNA (PMID 29883952)
- [Air Pollutants results in increased abundance of Ozone] which results in decreased expression of LCN6 mRNA (PMID 27106289)
- [Air Pollutants results in increased abundance of Particulate Matter] which results in increased expression of LCN8 mRNA (PMID 32780721)
- [Air Pollutants results in increased abundance of Soot] which results in increased expression of LCP1 mRNA (PMID 34911549)
- [Air Pollutants results in increased abundance of [Ozone co-treated with Soot]] which results in decreased expression of LCP2 mRNA (PMID 34911549)
- [Air Pollutants results in increased abundance of Soot] which results in increased expression of LCP2 mRNA (PMID 34911549)
- [Air Pollutants results in increased abundance of [Ozone co-treated with Soot]] which results in decreased expression of LDB1 mRNA (PMID 34911549)
- [Air Pollutants results in increased abundance of Ozone] which results in decreased expression of LDB1 mRNA (PMID 34911549)
- [Air Pollutants results in increased abundance of Ozone] which results in decreased expression of LDB3 mRNA (PMID 34911549)
- [Air Pollutants results in increased abundance of [Ozone co-treated with Soot]] which results in increased expression of LDHA mRNA (PMID 34911549)
- [Air Pollutants results in increased abundance of Particulate Matter] which results in decreased expression of LDHB mRNA (PMID 29883952)
- [Air Pollutants results in increased abundance of Particulate Matter] which results in increased expression of LDLRAD4 mRNA (PMID 32579111)
- [Air Pollutants results in increased abundance of [Ozone co-treated with Soot]] which results in decreased expression of LDLRAP1 mRNA (PMID 34911549)
- [Air Pollutants results in increased abundance of [Ozone co-treated with Soot]] which results in decreased expression of LEF1 mRNA (PMID 34911549)
- [Air Pollutants results in increased abundance of Ozone] which results in decreased expression of LEF1 mRNA (PMID 34911549)
- [Air Pollutants results in increased abundance of [Ozone co-treated with Soot]] which results in decreased expression of LEFTY1 mRNA (PMID 34911549)
- [Air Pollutants results in increased abundance of Ozone] which results in decreased expression of LEFTY2 mRNA (PMID 27106289)
- [Air Pollutants results in increased abundance of Particulate Matter] which results in increased expression of LEMD1 mRNA (PMID 34416640)
- [Air Pollutants results in increased abundance of [Ozone co-treated with Soot]] which results in decreased expression of LENG8 mRNA (PMID 34911549)
- [Air Pollutants results in increased abundance of Particulate Matter] which results in increased expression of LENG8 mRNA (PMID 32579111)
- [Air Pollutants results in increased abundance of Particulate Matter] which results in increased expression of LEP mRNA (PMID 34327871)
- [Air Pollutants results in increased abundance of Particulate Matter] which results in increased expression of LEP protein (PMID 24886175)
- [Air Pollutants results in increased abundance of [Ozone co-treated with Soot]] which results in decreased expression of LEPR mRNA (PMID 34911549)
- [Air Pollutants results in increased abundance of Ozone] which results in decreased expression of LEPR mRNA (PMID 27106289)
- [Air Pollutants results in increased abundance of [Ozone co-treated with Soot]] which results in increased expression of LGALS1 mRNA (PMID 34911549)
- [Air Pollutants results in increased abundance of Ozone] which results in decreased expression of LGALS2 mRNA (PMID 27106289)
- [Air Pollutants results in increased abundance of [Ozone co-treated with Soot]] which results in increased expression of LGALS3 mRNA (PMID 34911549)
- [Air Pollutants results in increased abundance of Ozone] which results in increased expression of LGALS3 mRNA (PMID 34911549)
- [Air Pollutants results in increased abundance of [Ozone co-treated with Soot]] which results in decreased expression of LGALS4 mRNA (PMID 34911549)
- [Air Pollutants results in increased abundance of Ozone] which results in decreased expression of LGALS4 mRNA (PMID 27106289, 34911549)
- [Air Pollutants results in increased abundance of Particulate Matter] which results in increased expression of LGR6 mRNA (PMID 34356074)
- [Air Pollutants results in increased abundance of Particulate Matter] which results in decreased expression of LHFPL1 mRNA (PMID 29883952)
- [Air Pollutants results in increased abundance of [Ozone co-treated with Soot]] which results in increased expression of LHFPL2 mRNA (PMID 34911549)
- [Air Pollutants results in increased abundance of Ozone] which results in increased expression of LHFPL2 mRNA (PMID 34911549)
- [Air Pollutants results in increased abundance of Particulate Matter] which results in increased expression of LHFPL4 mRNA (PMID 32579111)
- [Air Pollutants results in increased abundance of [Ozone co-treated with Soot]] which results in decreased expression of LHFPL6 mRNA (PMID 34911549)
- [Air Pollutants results in increased abundance of Particulate Matter] which results in decreased expression of LHX9 mRNA (PMID 32579111)
- [Air Pollutants results in increased abundance of [Ozone co-treated with Soot]] which results in increased expression of LIF mRNA (PMID 34911549)
- [Air Pollutants results in increased abundance of Ozone] which results in increased expression of LIF mRNA (PMID 34911549)
- [Air Pollutants results in increased abundance of Particulate Matter] which results in increased expression of LIF mRNA (PMID 36008994)
- [Air Pollutants results in increased abundance of [Ozone co-treated with Soot]] which results in decreased expression of LIFR mRNA (PMID 34911549)
- [Air Pollutants results in increased abundance of Ozone] which results in decreased expression of LIFR mRNA (PMID 34911549)
- [Air Pollutants results in increased abundance of [Ozone co-treated with Soot]] which results in increased expression of LIG1 mRNA (PMID 34911549)
- [Air Pollutants results in increased abundance of Ozone] which results in increased expression of LIG1 mRNA (PMID 34911549)
- [Air Pollutants results in increased abundance of [Ozone co-treated with Soot]] which results in increased expression of LILRA5 mRNA (PMID 34911549)
- [Air Pollutants results in increased abundance of Ozone] which results in increased expression of LILRA5 mRNA (PMID 34911549)
- [Air Pollutants results in increased abundance of Soot] which results in increased expression of LILRA5 mRNA (PMID 34911549)
- [Air Pollutants results in increased abundance of Particulate Matter] which results in increased expression of LILRB4B mRNA (PMID 36008994)
- [Air Pollutants results in increased abundance of Particulate Matter] which results in increased expression of LIME1 mRNA (PMID 32579111)
- [Air Pollutants results in increased abundance of [Ozone co-treated with Soot]] which results in decreased expression of LIMS2 mRNA (PMID 34911549)
- [Air Pollutants results in increased abundance of Ozone] which results in decreased expression of LIMS2 mRNA (PMID 34911549)
- [Air Pollutants results in increased abundance of Particulate Matter] which results in increased expression of LIMS2 mRNA (PMID 36008994)
- [Air Pollutants results in increased abundance of Soot] which results in increased expression of LIN28A mRNA (PMID 34911549)
- [Air Pollutants results in increased abundance of Ozone] which results in increased expression of LIN7A mRNA (PMID 27106289)
- [Air Pollutants results in increased abundance of [Ozone co-treated with Soot]] which results in increased expression of LIN9 mRNA (PMID 34911549)
- [Air Pollutants results in increased abundance of Ozone] which results in increased expression of LIN9 mRNA (PMID 34911549)
- [Air Pollutants results in increased abundance of Particulate Matter] which results in increased expression of LINGO1 mRNA (PMID 32579111)
- [Air Pollutants results in increased abundance of Ozone] which results in increased expression of LIPA mRNA (PMID 34911549)
- [Air Pollutants results in increased abundance of Soot] which results in increased expression of LIPA mRNA (PMID 34911549)
- [Air Pollutants results in increased abundance of Particulate Matter] which results in increased phosphorylation of LIPE protein (PMID 36858098)
- [Air Pollutants results in increased abundance of [Ozone co-treated with Soot]] which results in decreased expression of LIPG mRNA (PMID 34911549)
- [Air Pollutants results in increased abundance of Ozone] which results in decreased expression of LIPG mRNA (PMID 34911549)
- [Air Pollutants results in increased abundance of Particulate Matter] which results in decreased expression of LIPH mRNA (PMID 29883952)
- [Air Pollutants results in increased abundance of Particulate Matter] which results in increased expression of LIPK mRNA (PMID 29883952)
- [Air Pollutants results in increased abundance of [Ozone co-treated with Soot]] which results in increased expression of LLGL2 mRNA (PMID 34911549)
- [Air Pollutants results in increased abundance of [Ozone co-treated with Soot]] which results in decreased expression of LMBR1L mRNA (PMID 34911549)
- [Air Pollutants results in increased abundance of Ozone] which results in decreased expression of LMBR1L mRNA (PMID 34911549)
- [Air Pollutants results in increased abundance of [Ozone co-treated with Soot]] which results in decreased expression of LMCD1 mRNA (PMID 34911549)
